A KEGG organism pathway
Organism: Homo sapiens (human) (Eukaryotes > Animals > Mammals > Primates)

## Reaction sequence 1
Step 1: Uracil <=> 5,6-Dihydrouracil. 5,6-Dihydrouracil + NADP+ <=> Uracil + NADPH + H+ (R00978, EC 1.3.1.2). Catalysed by dihydropyrimidine dehydrogenase (NADP+): DPYD (1806).
Step 2: 5,6-Dihydrouracil <=> 3-Ureidopropionate. 5,6-Dihydrouracil + H2O <=> 3-Ureidopropionate (R02269, EC 3.5.2.2). Catalysed by dihydropyrimidinase: DPYS (1807).
Step 3: 3-Ureidopropionate <=> beta-Alanine. 3-Ureidopropionate + H2O <=> beta-Alanine + CO2 + Ammonia (R00905, EC 3.5.1.6). Catalysed by beta-ureidopropionase: UPB1 (51733).
Step 4: New starting compound: Thymine => (R)-5,6-Dihydrothymine. (R)-5,6-Dihydrothymine + NADP+ <=> Thymine + NADPH + H+ (R01415, EC 1.3.1.2). Catalysed by dihydropyrimidine dehydrogenase (NADP+): DPYD.
Step 5: (R)-5,6-Dihydrothymine => (R)-3-Ureidoisobutyrate. (R)-5,6-Dihydrothymine + H2O <=> (R)-3-Ureidoisobutyrate (R03055, EC 3.5.2.2). Catalysed by dihydropyrimidinase: DPYS.
Step 6: (R)-3-Ureidoisobutyrate => (R)-3-Amino-2-methylpropanoate. (R)-3-Ureidoisobutyrate + H2O <=> (R)-3-Amino-2-methylpropanoate + CO2 + Ammonia (R04666, EC 3.5.1.6). Catalysed by beta-ureidopropionase: UPB1.

## Reaction sequence 2 (genes listed for only part of it)
Step 1: Propanoyl-CoA <=> Propenoyl-CoA. Electron-transferring flavoprotein + Propanoyl-CoA <=> Reduced electron-transferring flavoprotein + Propenoyl-CoA (R04432, EC 1.3.8.1). Catalysed by butyryl-CoA dehydrogenase: ACADS (35). Alternatively: Propanoyl-CoA + Oxygen <=> Propenoyl-CoA + Hydrogen peroxide (R12356, EC 1.3.3.6). Catalysed by acyl-CoA oxidase: ACOX1 (51), ACOX3 (8310).
Step 2: Propenoyl-CoA <=> 3-Hydroxypropionyl-CoA. 3-Hydroxypropionyl-CoA <=> Propenoyl-CoA + H2O (R03045, EC 4.2.1.17). Catalysed by enoyl-CoA hydratase: ECHS1 (1892); enoyl-CoA hydratase / 3-hydroxyacyl-CoA dehydrogenase / 3,2-trans-enoyl-CoA isomerase: EHHADH (1962); enoyl-CoA hydratase / long-chain 3-hydroxyacyl-CoA dehydrogenase: HADHA (3030).
Step 3: 3-Hydroxypropionyl-CoA <=> 3-Hydroxypropanoate. 3-Hydroxypropanoate + CoA <=> 3-Hydroxypropionyl-CoA + H2O (R03158, EC 3.1.2.4). Catalysed by 3-hydroxyisobutyryl-CoA hydrolase: HIBCH (26275).
Step 4: 3-Hydroxypropanoate <=> 3-Oxopropanoate. Reaction R01608. No gene is listed for this step.
Step 5: 3-Oxopropanoate => Acetyl-CoA. 3-Oxopropanoate + CoA + NAD+ <=> Acetyl-CoA + CO2 + NADH + H+ (R00705, EC 1.2.1.18, 1.2.1.27). Catalysed by malonate-semialdehyde dehydrogenase (acetylating) / methylmalonate-semialdehyde dehydrogenase: ALDH6A1 (4329). Alternatively: 3-Oxopropanoate + CoA + NADP+ <=> Acetyl-CoA + CO2 + NADPH + H+ (R00706, EC 1.2.1.18). Catalysed by malonate-semialdehyde dehydrogenase (acetylating) / methylmalonate-semialdehyde dehydrogenase: ALDH6A1.

## Further reactions
- beta-Alanine <=> 3-Oxopropanoate. beta-Alanine + 2-Oxoglutarate <=> 3-Oxopropanoate + L-Glutamate (R00908, EC 2.6.1.19). Catalysed by 4-aminobutyrate aminotransferase / (S)-3-amino-2-methylpropionate transaminase: ABAT (18).
- beta-Alanine <=> beta-Alanyl-L-lysine. ATP + L-Lysine + beta-Alanine <=> ADP + Orthophosphate + beta-Alanyl-L-lysine (R00910, EC 6.3.2.11). Catalysed by carnosine synthase: CARNS1 (57571).
- beta-Alanine => beta-Alanyl-L-arginine. ATP + L-Arginine + beta-Alanine <=> ADP + Orthophosphate + beta-Alanyl-L-arginine (R00912, EC 6.3.2.11). Catalysed by carnosine synthase: CARNS1.
- beta-Alanine => Carnosine. ATP + L-Histidine + beta-Alanine <=> ADP + Orthophosphate + Carnosine (R01164, EC 6.3.2.11). Catalysed by carnosine synthase: CARNS1.
- Carnosine => beta-Alanine + L-Histidine. Carnosine + H2O <=> beta-Alanine + L-Histidine (R01166, EC 3.4.13.18, 3.4.13.20). Catalysed by beta-Ala-His dipeptidase: CNDP1 (84735); cytosolic nonspecific dipeptidase: CNDP2 (55748).
- beta-Alanine => beta-Alanyl-N(pi)-methyl-L-histidine. ATP + N(pi)-Methyl-L-histidine + beta-Alanine <=> ADP + Orthophosphate + beta-Alanyl-N(pi)-methyl-L-histidine (R03286, EC 6.3.2.11). Catalysed by carnosine synthase: CARNS1.
- beta-Alanyl-N(pi)-methyl-L-histidine => beta-Alanine. beta-Alanyl-N(pi)-methyl-L-histidine + H2O <=> beta-Alanine + N(pi)-Methyl-L-histidine (R03288, EC 3.4.13.20). Catalysed by beta-Ala-His dipeptidase: CNDP1.
- L-Aspartate => beta-Alanine. L-Aspartate <=> beta-Alanine + CO2 (R00489, EC 4.1.1.11, 4.1.1.15). Catalysed by glutamate decarboxylase: GAD1 (2571), GAD2 (2572); sulfinoalanine decarboxylase / aspartate 1-decarboxylase: GADL1 (339896), CSAD (51380).
- Malonyl-CoA => Acetyl-CoA. Malonyl-CoA <=> Acetyl-CoA + CO2 (R00233, EC 4.1.1.9). Catalysed by malonyl-CoA decarboxylase: MLYCD (23417).
- Spermine => Spermidine + 3-Aminopropanal. Spermine + Oxygen + H2O <=> Spermidine + 3-Aminopropanal + Hydrogen peroxide (R09076, EC 1.5.3.16). Catalysed by spermine oxidase: SMOX (54498).
- 3-Aminopropanal => beta-Alanine. 3-Aminopropanal + NAD+ + H2O <=> beta-Alanine + NADH + H+ (R00904, EC 1.2.1.3, 1.2.1.5). Catalysed by aldehyde dehydrogenase (NAD+): ALDH2 (217), ALDH1B1 (219), ALDH3A2 (224); aldehyde dehydrogenase (NAD(P)+): ALDH3A1 (218), ALDH3B1 (221), ALDH3B2 (222); aldehyde dehydrogenase family 9 member A1: ALDH9A1 (223); aldehyde dehydrogenase family 7 member A1: ALDH7A1 (501).
- 4-Aminobutyraldehyde => 4-Aminobutanoate. 4-Aminobutyraldehyde + NAD+ + H2O <=> 4-Aminobutanoate + NADH + H+ (R02549, EC 1.2.1.3). Catalysed by aldehyde dehydrogenase (NAD+): ALDH2, ALDH1B1, ALDH3A2; aldehyde dehydrogenase family 9 member A1: ALDH9A1; aldehyde dehydrogenase family 7 member A1: ALDH7A1.
- 1,3-Diaminopropane => 3-Aminopropanal. 1,3-Diaminopropane + Oxygen + H2O <=> 3-Aminopropanal + Ammonia + Hydrogen peroxide (R03139, EC 1.4.3.21). Catalysed by primary-amine oxidase: AOC2 (314), AOC3 (8639).

## Compounds on the reference map, across all species
Acetyl-CoA; L-Aspartate; Malonyl-CoA; beta-Alanine; Propanoyl-CoA; Uracil; L-Histidine; 3-Oxopropanoate; Spermidine; 4-Aminobutanoate; Malonate; Carnosine; 5,6-Dihydrouracil; 4-Aminobutyraldehyde; Spermine; Propynoate; Pantothenate; Propenoyl-CoA; 1,3-Diaminopropane; 3-Hydroxypropanoate; N-Acetyl-beta-alanine; beta-Alanyl-N(pi)-methyl-L-histidine; beta-Alanyl-CoA; 3-Ureidopropionate; D-4'-Phosphopantothenate; Quinolinate; beta-Alanyl-L-arginine; beta-Alanyl-L-lysine; 3-Aminopropanal; 3-Hydroxypropionyl-CoA; beta-Nitropropanoate; 3-Aminopropiononitrile

This pathway is beta-Alanine metabolism - Homo sapiens (human).
KEGG pathway hsa00410
Class: Metabolism > Metabolism of other amino acids

## Modules complete in this genome
- Pyrimidine degradation, uracil => beta-alanine, thymine => 3-aminoisobutanoate (M00046)

## Related pathways
- Fatty acid biosynthesis; Pyrimidine metabolism; Alanine, aspartate and glutamate metabolism; Arginine and proline metabolism; Propanoate metabolism; Pantothenate and CoA biosynthesis
